RecQ helicases in base excision repair (BER) and double-strand break repair (DSBR)
Human RecQ Helicases in DNA Repair, Recombination, and Replication. Deborah L. Croteau, et al. Annu Rev Biochem. ;83:519-552. PMC4586249, F3

RecQ helicases in base excision repair (BER) and double-strand break repair (DSBR). (a) Summary of the BER pathway. Interactions between RecQ helicases and BER proteins are depicted by a green arrow (for activation) or a red bar (for inhibition). Asterisks after PARP1 and XRCC1 indicate that these genes are specifically downregulated by RECQL5 loss. The brown RecQ hexagon indicates that multiple RecQs interact with these proteins. (b) Summary of DSBR pathways. (i ) Nonhomologous end joining (NHEJ). (ii ) Homologous recombination (HR). (iii ) Alternative (Alt)-NHEJ. The involvement of RecQ helicases in DSBR is depicted. Each RecQ helicase is represented as a colored hexagon. The colored hexagons are consistent with the coloring in . Other key proteins are shown as white ovals. DNA molecules are shown as blue/red or light blue/red duplexes. Dashed lines denote nascent DNA synthesis. Abbreviations: dHJ, double Holliday junction; dRP, deoxyribose phosphate; IR, ionizing radiation; MPG, methylpurine DNA glycosylase; P, 3′-phosphate; PCNA, proliferating cell nuclear antigen; Pol, DNA polymerase; RFC, replication factor C; SDSA, synthesis-dependent strand annealing; Topo, topoisomerase; UA, 3′-α,β unsaturated aldehyde; UNG, uracil DNA glycosylase.

Possible Homo sapiens genes, matched automatically to the figure's text: WRN, NEIL1, OGG1, MPG, UNG, PARP1, PNKP, APTX, TDP1, POLB, XRCC1, PCNA, POLE, LIG1, FEN1, BLM, EXO1, DNA2, RAD51, XRCC4, RAD52, MUS81, IL1A, RMI2, RMI1
